Ligand: BMS-986172
Type: synthetic organic

Targets:
1. monoacylglycerol O-acyltransferase 2 [Mogat2] (inhibitor, inhibition; pIC50 7.7; mouse; PMID 37724542)
2. monoacylglycerol O-acyltransferase 2 [MOGAT2] (inhibitor, inhibition; pIC50 8.3; human; PMID 37724542)